Luteolin 7-O-(6''-malonylglucoside)
KEGG compound C10103

Properties:
Formula: C24H22O14
Exact mass: 534.1010
Mol weight: 534.42

Classification:
Lipids > PK  Polyketides > PK12 Flavonoids > PK1211 Flavones and Flavonols
Phytochemical compounds > Flavonoids > Flavonoids > Flavones
Glycosides > O-glycosides > Flavonoid glycosides > Flavones and flavonols

Cross-references:
CAS: 98767-38-5
PubChem: 12289
ChEBI: 6579
LIPIDMAPS: LMPK12110636
KNApSAcK: C00001067
NIKKAJI: J2.507.153K
